MS4A3 (membrane-spanning 4-domains, subfamily A, member 3 (hematopoietic cell-specific))
Signalling relations curated in SPIKE. Organism: Homo sapiens.

Interacts with: CDK2 (IP) [PMID 16189514]